References for The Synthetic Isophthalamide Anion Transporter (IPA-AT) Family (TC 2.B.78)

Cataldo, A., M. Chvojka, G. Park, V. Šindelář, F.P. Gabbaï, S.J. Butler, and H. Valkenier. (2023). Transmembrane transport of fluoride studied by time-resolved emission spectroscopy. Chem Commun (Camb) 59: 4185-4188.
Davis, J.T., P.A. Gale, and R. Quesada. (2020). Advances in anion transport and supramolecular medicinal chemistry. Chem Soc Rev. [Epub: Ahead of Print]